Candidate Homo sapiens genes, from OCR of the figure and alias matching: ATR, ATM, MDC1, MRE11, XRCC4, ATRIP, RNF8, RNF168, BRCA1, TOPBP1

Caption: ATM, ATR and DNA-PK signalling pathways. The DNA damage signalling pathways are primarily mediated by the ATM, ATR and DNA-PK kinases. DSBs are detected by the MRN complex (MRE11, RAD50 and NBS1) which recruits and activates ATM at the site of the break. Activated ATM phosphorylates numerous effector proteins such as CHK2 and p53. Phosphorylation of the histone variant H2AX by ATM and ubiquitination of H2AX by RNF8 and RNF168 E3 ubiquitin ligases precedes recruitment of repair proteins such as BRCA1 and 53BP1. ATR is primarily activated at regions of ssDNA which are first coated by RPA. ATR is then recruited to RPA-coated ssDNA via its interacting protein ATRIP. The recruitment of TOPBP1 to the ssDNA region is responsible for the activation of ATR which subsequently phosphorylates effector proteins such as CHK1 and p53. In contrast to the ATM and ATR kinases, DNA-PK is responsible for the regulation of the NHEJ DSB repair pathway. Image adapted from [].
Paper: Activation of the DNA Damage Response by RNA Viruses. Ellis L. Ryan, et al. Biomolecules. 2016 Mar;6(1):2. PMC4808796, F1
Pathway figure: ATM, ATR and DNA-PK signalling pathways
